Cadmium Chloride (part 25 of 32)
Homo sapiens, Comparative Toxicogenomics Database, MeSH D019256

- SB 203580 inhibits the reaction [[Cadmium Chloride results in increased abundance of Cadmium] which results in increased expression of TNF mRNA] (PMID 30478740)
- [Cadmium Chloride results in increased abundance of Cadmium] which results in increased ubiquitination of TNFAIP3 protein (PMID 33040242)
- [Cadmium Chloride results in increased abundance of Cadmium] which affects the expression of TNFAIP8 mRNA (PMID 36602393)
- [Cadmium Chloride results in increased abundance of Cadmium] which results in increased expression of TNFRSF10D mRNA (PMID 35301059)
- [Cadmium Chloride results in increased abundance of Cadmium] which results in decreased expression of TNFRSF11A mRNA (PMID 35301059)
- [sodium arsenite co-treated with Cadmium Chloride co-treated with chromic oxide co-treated with chromous chloride co-treated with lead acetate] results in decreased expression of TNFRSF1B mRNA (PMID 12634122)
- [Cadmium Chloride results in increased abundance of Cadmium] which results in decreased expression of TNFSF10 mRNA (PMID 35301059)
- [sodium arsenite co-treated with Cadmium Chloride co-treated with chromic oxide co-treated with chromous chloride co-treated with lead acetate] results in decreased expression of TNFSF10 mRNA (PMID 12634122)
- [Cadmium Chloride results in increased abundance of Cadmium] which results in decreased expression of TNFSF15 mRNA (PMID 35301059)
- [Cadmium Chloride results in increased abundance of Cadmium] which results in decreased expression of TNFSF8 mRNA (PMID 35301059)
- [Cadmium Chloride results in increased abundance of Cadmium] which results in increased expression of TNFSF9 mRNA (PMID 31738976)
- 2-bromopalmitate inhibits the reaction [[Cadmium Chloride results in increased abundance of Cadmium] which results in increased palmitoylation of TNKS1BP1 protein] (PMID 38195004)
- [Cadmium Chloride results in increased abundance of Cadmium] which results in increased palmitoylation of TNKS1BP1 protein (PMID 38195004)
- [Cadmium Chloride results in increased abundance of Cadmium] which results in increased expression of TNPO3 mRNA (PMID 35301059)
- [Cadmium Chloride results in increased abundance of Cadmium] which results in decreased expression of TNRC6A mRNA (PMID 35301059)
- [Cadmium Chloride results in increased abundance of Cadmium] which results in decreased expression of TNS3 mRNA (PMID 35301059)
- [Cadmium Chloride results in increased abundance of Cadmium] which results in increased expression of TOMM20 mRNA (PMID 35301059)
- [Cadmium Chloride results in increased abundance of Cadmium] which results in increased expression of TOMM40 protein (PMID 33040242)
- [Cadmium Chloride results in increased abundance of Cadmium] which results in increased expression of TOMM70 mRNA (PMID 35301059)
- Cadmium Chloride results in increased expression of and results in decreased methylation of TOP1 mRNA (PMID 33830842)
- [Cadmium Chloride results in increased abundance of Cadmium] which results in increased expression of TOP2A mRNA (PMID 35301059)
- Glutathione inhibits the reaction [Cadmium Chloride results in decreased activity of TOP2A protein] (PMID 21497582)
- Cadmium Chloride affects the reaction [Benzo(a)pyrene results in increased phosphorylation of TP53 protein] (PMID 25744307)
- Cadmium Chloride affects the reaction [Etoposide results in increased phosphorylation of TP53 protein] (PMID 25744307)
- Cadmium Chloride affects the reaction [Fluorouracil affects the phosphorylation of TP53 protein] (PMID 23941782)
- Cadmium Chloride affects the reaction [Fluorouracil results in increased expression of TP53 mRNA] (PMID 23941782)
- Cadmium Chloride affects the reaction [Fluorouracil results in increased phosphorylation of TP53 protein] (PMID 25744307)
- Cadmium Chloride inhibits the reaction [Dactinomycin results in increased expression of and results in increased activity of TP53 protein] (PMID 10531375)
- Cadmium Chloride inhibits the reaction [Hydrogen Peroxide results in increased expression of and results in increased activity of TP53 protein] (PMID 10531375)
- Cadmium Chloride inhibits the reaction [Methyl Methanesulfonate results in increased expression of and results in increased activity of TP53 protein] (PMID 10531375)
- [Cadmium Chloride results in decreased activity of TP53 protein] inhibits the reaction [TP53 protein binds to TP53 gene] (PMID 25446071, 25446071)
- [Cadmium Chloride results in decreased activity of TP63 protein] inhibits the reaction [TP63 protein binds to TP53 gene] (PMID 25446071)
- [Cadmium Chloride results in decreased activity of TP73 protein] inhibits the reaction [TP73 protein binds to TP53 gene] (PMID 25446071)
- Cadmium Chloride results in decreased folding of and results in decreased activity of TP53 protein (PMID 10531375)
- [Cadmium Chloride results in increased abundance of Cadmium] which affects the folding of TP53 protein (PMID 35504338)
- [Cadmium Chloride results in increased abundance of Cadmium] which results in decreased expression of TP53 mRNA (PMID 35301059)
- [Cadmium Chloride results in increased abundance of Cadmium] which results in decreased expression of TP53 protein (PMID 33040242)
- [Cadmium Chloride results in increased abundance of Cadmium] which results in increased ubiquitination of TP53 protein (PMID 33040242)
- Cadmium Chloride results in increased expression of and results in increased phosphorylation of TP53 protein (PMID 17174997, 25118938)
- Dithiothreitol inhibits the reaction [[Cadmium Chloride results in decreased activity of TP53 protein] inhibits the reaction [TP53 protein binds to TP53 gene]] (PMID 25446071, 25446071)
- Edetic Acid inhibits the reaction [[Cadmium Chloride results in decreased activity of TP53 protein] inhibits the reaction [TP53 protein binds to TP53 gene]] (PMID 25446071, 25446071)
- Edetic Acid inhibits the reaction [[Cadmium Chloride results in decreased activity of TP63 protein] inhibits the reaction [TP63 protein binds to TP53 gene]] (PMID 25446071)
- Edetic Acid inhibits the reaction [[Cadmium Chloride results in decreased activity of TP73 protein] inhibits the reaction [TP73 protein binds to TP53 gene]] (PMID 25446071)
- Fluorouracil affects the reaction [Cadmium Chloride affects the phosphorylation of TP53 protein] (PMID 23941782)
- Fluorouracil affects the reaction [Cadmium Chloride results in increased expression of TP53 mRNA] (PMID 23941782)
- TP53 protein affects the susceptibility to Cadmium Chloride (PMID 17174997)
- [Cadmium Chloride results in increased abundance of Cadmium] which results in decreased expression of TP53BP2 mRNA (PMID 35301059)
- [Cadmium Chloride results in increased abundance of Cadmium] which results in decreased expression of TP53I11 mRNA (PMID 35301059)
- [Cadmium Chloride results in increased abundance of Cadmium] which results in decreased expression of TP53INP2 mRNA (PMID 35301059)
- [Cadmium Chloride results in increased abundance of Cadmium] which results in increased expression of TPI1 mRNA (PMID 35301059)
- Cadmium Chloride results in increased expression of and results in increased methylation of TPM1 mRNA (PMID 33830842)
- Cadmium Chloride results in decreased expression of and results in decreased methylation of TPM4 mRNA (PMID 33830842)
- Cadmium Chloride results in decreased expression of and results in increased methylation of TPM4 mRNA (PMID 33830842)
- 2-bromopalmitate inhibits the reaction [[Cadmium Chloride results in increased abundance of Cadmium] which results in increased palmitoylation of TPP1 protein] (PMID 38195004)
- [Cadmium Chloride results in increased abundance of Cadmium] which results in decreased expression of TPP1 mRNA (PMID 35301059)
- [Cadmium Chloride results in increased abundance of Cadmium] which results in increased palmitoylation of TPP1 protein (PMID 38195004)
- 2-bromopalmitate inhibits the reaction [[Cadmium Chloride results in increased abundance of Cadmium] which results in increased palmitoylation of TPP2 protein] (PMID 38195004)
- [Cadmium Chloride results in increased abundance of Cadmium] which results in increased palmitoylation of TPP2 protein (PMID 38195004)
- [Cadmium Chloride results in increased abundance of Cadmium] which results in increased expression of TPRA1 mRNA (PMID 35301059)
- [Cadmium Chloride results in increased abundance of Cadmium] which results in increased expression of TPRKB mRNA (PMID 35301059)
- Cadmium Chloride results in decreased expression of and results in increased methylation of TPT1 mRNA (PMID 33830842)
- [Cadmium Chloride results in increased abundance of Cadmium] which results in decreased expression of TRAF3IP3 mRNA (PMID 35301059)
- [Cadmium Chloride results in increased abundance of Cadmium] which results in decreased expression of TRAF7 mRNA (PMID 35301059)
- [Cadmium Chloride results in increased abundance of Cadmium] which results in decreased expression of TRAIP mRNA (PMID 35301059)
- [Cadmium Chloride results in increased abundance of Cadmium] which results in increased expression of TRAK2 mRNA (PMID 35301059)
- [Cadmium Chloride results in increased abundance of Cadmium] which results in increased expression of TRANK1 mRNA (PMID 35301059)
- [Cadmium Chloride results in increased abundance of Cadmium] which results in increased expression of TRAP1 mRNA (PMID 35301059)
- [Cadmium Chloride results in increased abundance of Cadmium] which results in decreased expression of TRAPPC1 mRNA (PMID 35301059)
- [Cadmium Chloride results in increased abundance of Cadmium] which results in increased expression of TRAPPC2L mRNA (PMID 35301059)
- [Cadmium Chloride results in increased abundance of Cadmium] which results in increased expression of TRAPPC3 mRNA (PMID 35301059)
- [Cadmium Chloride results in increased abundance of Cadmium] which results in increased expression of TRAPPC4 mRNA (PMID 35301059)
- [Cadmium Chloride results in increased abundance of Cadmium] which results in increased expression of TRAPPC5 mRNA (PMID 35301059)
- [Cadmium Chloride results in increased abundance of Cadmium] which results in increased expression of TRAPPC8 mRNA (PMID 35301059)
- [Cadmium Chloride results in increased abundance of Cadmium] which results in decreased expression of TRERF1 mRNA (PMID 35301059)
- [Cadmium Chloride results in increased abundance of Cadmium] which results in decreased expression of TRH mRNA (PMID 35301059)
- [Cadmium Chloride results in increased abundance of Cadmium] which results in increased expression of TRIB3 mRNA (PMID 31738976)
- [Cadmium Chloride results in increased abundance of Cadmium] which results in increased expression of TRIM16 mRNA (PMID 35301059)
- [Cadmium Chloride results in increased abundance of Cadmium] which results in increased expression of TRIM16L mRNA (PMID 29741670)
- [Cadmium Chloride results in increased abundance of Cadmium] which results in decreased expression of TRIM24 mRNA (PMID 35301059)
- 2-bromopalmitate inhibits the reaction [[Cadmium Chloride results in increased abundance of Cadmium] which results in increased palmitoylation of TRIM25 protein] (PMID 38195004)
- [Cadmium Chloride results in increased abundance of Cadmium] which results in increased palmitoylation of TRIM25 protein (PMID 38195004)
- [Cadmium Chloride results in increased abundance of Cadmium] which results in decreased expression of TRIM64C mRNA (PMID 35301059)
- [Cadmium Chloride results in increased abundance of Cadmium] which results in decreased expression of TRIM67-AS1 mRNA (PMID 35301059)
- [Cadmium Chloride results in increased abundance of Cadmium] which results in increased expression of TRIM75 mRNA (PMID 36602393)
- [Cadmium Chloride results in increased abundance of Cadmium] which results in decreased expression of TRIOBP mRNA (PMID 35301059)
- 2-bromopalmitate inhibits the reaction [[Cadmium Chloride results in increased abundance of Cadmium] which results in increased palmitoylation of TRIP6 protein] (PMID 38195004)
- [Cadmium Chloride results in increased abundance of Cadmium] which results in increased palmitoylation of TRIP6 protein (PMID 38195004)
- [Cadmium Chloride results in increased abundance of Cadmium] which results in increased expression of TRIR mRNA (PMID 35301059)
- [Cadmium Chloride results in increased abundance of Cadmium] which results in increased expression of TRMT10C mRNA (PMID 35301059)
- [Cadmium Chloride results in increased abundance of Cadmium] which results in increased expression of TRMT112 mRNA (PMID 35301059)
- [Cadmium Chloride results in increased abundance of Cadmium] which results in increased expression of TRMT1L mRNA (PMID 35301059)
- [Cadmium Chloride results in increased abundance of Cadmium] which results in increased expression of TRNP1 mRNA (PMID 35301059)
- [Cadmium Chloride results in increased abundance of Cadmium] which results in decreased expression of TRO mRNA (PMID 35301059)
- [Cadmium Chloride results in increased abundance of Cadmium] which results in increased expression of TRPA1 mRNA (PMID 35301059)
- [Cadmium Chloride results in increased abundance of Cadmium] which results in decreased expression of TRPM1 mRNA (PMID 35301059)
- [Cadmium Chloride results in increased abundance of Cadmium] which results in decreased expression of TRPV2 mRNA (PMID 35301059)
- [Cadmium Chloride results in increased abundance of Cadmium] which results in decreased expression of TSC22D2 mRNA (PMID 35301059)
- [Cadmium Chloride results in increased abundance of Cadmium] which results in increased expression of TSFM mRNA (PMID 35301059)
- [Cadmium Chloride results in increased abundance of Cadmium] which results in decreased expression of TSHZ3 mRNA (PMID 35301059)
- [Cadmium Chloride results in increased abundance of Cadmium] which results in increased expression of TSNAX mRNA (PMID 35301059)
- [Cadmium Chloride results in increased abundance of Cadmium] which results in increased expression of TSPAN15 mRNA (PMID 35301059)
- [Cadmium Chloride results in increased abundance of Cadmium] which results in decreased expression of TSPAN18 mRNA (PMID 35301059)
- [Cadmium Chloride results in increased abundance of Cadmium] which results in increased expression of TSPAN31 mRNA (PMID 35301059)
- 2-bromopalmitate inhibits the reaction [[Cadmium Chloride results in increased abundance of Cadmium] which results in increased palmitoylation of TSPAN4 protein] (PMID 38195004)
- [Cadmium Chloride results in increased abundance of Cadmium] which results in increased palmitoylation of TSPAN4 protein (PMID 38195004)
- [Cadmium Chloride results in increased abundance of Cadmium] which results in increased expression of TSPAN7 mRNA (PMID 35301059)
- 2-bromopalmitate inhibits the reaction [[Cadmium Chloride results in increased abundance of Cadmium] which results in increased palmitoylation of TSPAN9 protein] (PMID 38195004)
- [Cadmium Chloride results in increased abundance of Cadmium] which results in increased palmitoylation of TSPAN9 protein (PMID 38195004)
- [Cadmium Chloride results in increased abundance of Cadmium] which results in increased expression of TSPO mRNA (PMID 35301059)
- [Cadmium Chloride results in increased abundance of Cadmium] which results in increased expression of TSPYL1 mRNA (PMID 35301059)
- [Cadmium Chloride results in increased abundance of Cadmium] which results in increased expression of TSR2 mRNA (PMID 35301059)
- [Cadmium Chloride results in increased abundance of Cadmium] which results in increased expression of TTC27 mRNA (PMID 35301059)
- [Cadmium Chloride results in increased abundance of Cadmium] which results in decreased expression of TTC28 mRNA (PMID 35301059)
- [Cadmium Chloride results in increased abundance of Cadmium] which results in increased expression of TTC33 mRNA (PMID 35301059)
- [Cadmium Chloride results in increased abundance of Cadmium] which results in increased expression of TTC39B mRNA (PMID 35301059)
- [Cadmium Chloride results in increased abundance of Cadmium] which results in decreased expression of TTI1 mRNA (PMID 35301059)
- [Cadmium Chloride results in increased abundance of Cadmium] which results in decreased expression of TTLL5 mRNA (PMID 35301059)
- 2-bromopalmitate inhibits the reaction [[Cadmium Chloride results in increased abundance of Cadmium] which results in increased palmitoylation of TTR protein] (PMID 38195004)
- [Cadmium Chloride results in increased abundance of Cadmium] which results in increased palmitoylation of TTR protein (PMID 38195004)
- 2-bromopalmitate inhibits the reaction [[Cadmium Chloride results in increased abundance of Cadmium] which results in increased palmitoylation of TTYH3 protein] (PMID 38195004)
- [Cadmium Chloride results in increased abundance of Cadmium] which results in increased palmitoylation of TTYH3 protein (PMID 38195004)
- 2-bromopalmitate inhibits the reaction [[Cadmium Chloride results in increased abundance of Cadmium] which results in increased palmitoylation of TUBA1A protein] (PMID 38195004)
- [Cadmium Chloride results in increased abundance of Cadmium] which results in increased palmitoylation of TUBA1A protein (PMID 38195004)
- Cadmium Chloride results in increased expression of and results in increased methylation of TUBB mRNA (PMID 33830842)
- [Cadmium Chloride results in increased abundance of Cadmium] which results in increased expression of TUBB2B mRNA (PMID 35301059)
- 2-bromopalmitate inhibits the reaction [[Cadmium Chloride results in increased abundance of Cadmium] which results in increased palmitoylation of TUBB3 protein] (PMID 38195004)
- [Cadmium Chloride results in increased abundance of Cadmium] which results in increased expression of TUBB3 mRNA (PMID 35301059)
- [Cadmium Chloride results in increased abundance of Cadmium] which results in increased palmitoylation of TUBB3 protein (PMID 38195004)
- Cadmium Chloride results in increased expression of and results in increased methylation of TUBB4B mRNA (PMID 33830842)
- 2-bromopalmitate inhibits the reaction [[Cadmium Chloride results in increased abundance of Cadmium] which results in increased palmitoylation of TUBB6 protein] (PMID 38195004)
- [Cadmium Chloride results in increased abundance of Cadmium] which results in increased palmitoylation of TUBB6 protein (PMID 38195004)
- Cadmium Chloride results in increased expression of and results in increased methylation of TUBB6 mRNA (PMID 33830842)
- [Cadmium Chloride results in increased abundance of Cadmium] which results in increased expression of TUBB8 mRNA (PMID 35301059)
- [Cadmium Chloride results in increased abundance of Cadmium] which results in decreased expression of TULP1 mRNA (PMID 35301059)
- [Cadmium Chloride results in increased abundance of Cadmium] which results in decreased expression of TULP3 mRNA (PMID 35301059)
- [Cadmium Chloride results in increased abundance of Cadmium] which results in increased expression of TUNAR mRNA (PMID 37325564)
- [Cadmium Chloride results in increased abundance of Cadmium] which results in increased expression of TVP23B mRNA (PMID 35301059)
- [Cadmium Chloride results in increased abundance of Cadmium] which results in increased expression of TVP23C mRNA (PMID 35301059)
- Cytochalasin D inhibits the reaction [Cadmium Chloride affects the localization of TXN protein] (PMID 22961094)
- [Cadmium Chloride results in increased abundance of Cadmium] which results in increased expression of TXN2 mRNA (PMID 35301059)
- [Cadmium Chloride results in increased abundance of Cadmium] which results in increased expression of TXNDC5 mRNA (PMID 35301059)
- 7-methyl-5-(1-((3-(trifluoromethyl)phenyl)acetyl)-2,3-dihydro-1H-indol-5-yl)-7H-pyrrolo(2,3-d)pyrimidin-4-amine inhibits the reaction [[Cadmium Chloride results in increased abundance of Cadmium] which results in increased expression of TXNIP mRNA] (PMID 37300869)
- 7-methyl-5-(1-((3-(trifluoromethyl)phenyl)acetyl)-2,3-dihydro-1H-indol-5-yl)-7H-pyrrolo(2,3-d)pyrimidin-4-amine inhibits the reaction [[Cadmium Chloride results in increased abundance of Cadmium] which results in increased expression of TXNIP protein] (PMID 37300869)
- Acetylcysteine inhibits the reaction [[Cadmium Chloride results in increased abundance of Cadmium] which results in increased expression of TXNIP mRNA] (PMID 37300869)
- Acetylcysteine inhibits the reaction [[Cadmium Chloride results in increased abundance of Cadmium] which results in increased expression of TXNIP protein] (PMID 37300869)
- [Cadmium Chloride results in increased abundance of Cadmium] which results in decreased expression of TXNIP mRNA (PMID 31738976)
- [Cadmium Chloride results in increased abundance of Cadmium] which results in increased expression of TXNIP mRNA (PMID 35301059, 37300869)
- [Cadmium Chloride results in increased abundance of Cadmium] which results in increased expression of TXNIP protein (PMID 37300869)
- [Cadmium Chloride results in increased abundance of Cadmium] which results in increased expression of TXNRD1 mRNA (PMID 29741670, 35301059, 37325564)
- [Cadmium Chloride results in increased abundance of Cadmium] which results in increased expression of TXNRD1 protein (PMID 30478740, 37325564)
- SB 203580 inhibits the reaction [[Cadmium Chloride results in increased abundance of Cadmium] which results in increased expression of TXNRD1 protein] (PMID 30478740)
- [Cadmium Chloride results in increased abundance of Cadmium] which results in increased expression of UAP1 mRNA (PMID 35301059)
- [Cadmium Chloride results in increased abundance of Cadmium] which results in increased expression of UBA1 mRNA (PMID 35301059)
- [Cadmium Chloride results in increased abundance of Cadmium] which results in decreased expression of UBALD1 mRNA (PMID 35301059)
- [Cadmium Chloride results in increased abundance of Cadmium] which results in decreased expression of UBALD2 mRNA (PMID 35301059)
- [Cadmium Chloride results in increased abundance of Cadmium] which results in decreased expression of UBAP2 mRNA (PMID 35301059)
- 2-bromopalmitate inhibits the reaction [[Cadmium Chloride results in increased abundance of Cadmium] which results in increased palmitoylation of UBAP2L protein] (PMID 38195004)
- [Cadmium Chloride results in increased abundance of Cadmium] which results in decreased expression of UBAP2L mRNA (PMID 35301059)
- [Cadmium Chloride results in increased abundance of Cadmium] which results in increased palmitoylation of UBAP2L protein (PMID 38195004)
- 2-bromopalmitate inhibits the reaction [[Cadmium Chloride results in increased abundance of Cadmium] which results in increased palmitoylation of UBC protein] (PMID 38195004)
- [Cadmium Chloride results in increased abundance of Cadmium] which results in increased palmitoylation of UBC protein (PMID 38195004)
- [Cadmium Chloride results in increased abundance of Cadmium] which results in increased expression of UBE2D3 mRNA (PMID 35301059)
- [Cadmium Chloride results in increased abundance of Cadmium] which results in decreased expression of UBE2D4 mRNA (PMID 35301059)
- Cadmium Chloride results in decreased expression of and results in increased methylation of UBE2H mRNA (PMID 33830842)
- [Cadmium Chloride results in increased abundance of Cadmium] which results in increased expression of UBE2H mRNA (PMID 35301059)
- [Cadmium Chloride results in increased abundance of Cadmium] which results in increased expression of UBE2J2 mRNA (PMID 35301059)
- 2-bromopalmitate inhibits the reaction [[Cadmium Chloride results in increased abundance of Cadmium] which results in increased palmitoylation of UBE2L3 protein] (PMID 38195004)
- [Cadmium Chloride results in increased abundance of Cadmium] which results in increased palmitoylation of UBE2L3 protein (PMID 38195004)
- [Cadmium Chloride results in increased abundance of Cadmium] which results in increased expression of UBE2Q2 mRNA (PMID 35301059)
- 2-bromopalmitate inhibits the reaction [[Cadmium Chloride results in increased abundance of Cadmium] which results in increased palmitoylation of UBE2R2 protein] (PMID 38195004)
- [Cadmium Chloride results in increased abundance of Cadmium] which results in increased palmitoylation of UBE2R2 protein (PMID 38195004)
- [Cadmium Chloride results in increased abundance of Cadmium] which results in decreased expression of UBE2V1 mRNA (PMID 35301059)
- [Cadmium Chloride results in increased abundance of Cadmium] which results in increased expression of UBFD1 mRNA (PMID 35301059)
- [Cadmium Chloride results in increased abundance of Cadmium] which results in decreased expression of UBIAD1 mRNA (PMID 35301059)
- [Cadmium Chloride results in increased abundance of Cadmium] which results in increased expression of UBL3 mRNA (PMID 35301059)
- 2-bromopalmitate inhibits the reaction [[Cadmium Chloride results in increased abundance of Cadmium] which results in increased palmitoylation of UBR4 protein] (PMID 38195004)
- [Cadmium Chloride results in increased abundance of Cadmium] which results in increased palmitoylation of UBR4 protein (PMID 38195004)
- [Cadmium Chloride results in increased abundance of Cadmium] which results in increased expression of UBXN7 mRNA (PMID 35301059)
- [Cadmium Chloride results in increased abundance of Cadmium] which results in decreased expression of UCHL1 mRNA (PMID 33040242)
- [Cadmium Chloride results in increased abundance of Cadmium] which results in decreased expression of UCHL1 protein (PMID 33040242)
- Decitabine inhibits the reaction [[Cadmium Chloride results in increased abundance of Cadmium] which results in decreased expression of UCHL1 mRNA] (PMID 33040242)
- entinostat inhibits the reaction [[Cadmium Chloride results in increased abundance of Cadmium] which results in decreased expression of UCHL1 protein] (PMID 33040242)
- trichostatin A inhibits the reaction [[Cadmium Chloride results in increased abundance of Cadmium] which results in decreased expression of UCHL1 protein] (PMID 33040242)
- [Cadmium Chloride results in increased abundance of Cadmium] which results in decreased expression of UCP2 mRNA (PMID 35301059)
- [Cadmium Chloride results in increased abundance of Cadmium] which results in increased expression of UGGT1 mRNA (PMID 35301059)
- 2-bromopalmitate inhibits the reaction [[Cadmium Chloride results in increased abundance of Cadmium] which results in increased palmitoylation of UGP2 protein] (PMID 38195004)
- [Cadmium Chloride results in increased abundance of Cadmium] which results in increased expression of UGP2 mRNA (PMID 35301059)
- [Cadmium Chloride results in increased abundance of Cadmium] which results in increased palmitoylation of UGP2 protein (PMID 38195004)
- [Cadmium Chloride results in increased abundance of Cadmium] which results in increased expression of UHMK1 mRNA (PMID 35301059)
- 2-bromopalmitate inhibits the reaction [[Cadmium Chloride results in increased abundance of Cadmium] which results in increased palmitoylation of UHRF1 protein] (PMID 38195004)
- [Cadmium Chloride results in increased abundance of Cadmium] which results in increased palmitoylation of UHRF1 protein (PMID 38195004)
- [Cadmium Chloride results in increased abundance of Cadmium] which results in increased expression of UIMC1 mRNA (PMID 35301059)
- [Cadmium Chloride results in increased abundance of Cadmium] which results in increased expression of UMPS mRNA (PMID 35301059)
- [Cadmium Chloride results in increased abundance of Cadmium] which results in increased expression of UNC119B mRNA (PMID 35301059)
- [Cadmium Chloride results in increased abundance of Cadmium] which results in decreased expression of UNCX mRNA (PMID 35301059)
- [Cadmium Chloride results in increased abundance of Cadmium] which results in decreased expression of UNG mRNA (PMID 31738976)
- [Cadmium Chloride results in increased abundance of Cadmium] which results in increased expression of UPF1 mRNA (PMID 35301059)
- [Cadmium Chloride results in increased abundance of Cadmium] which results in decreased expression of UPF3A mRNA (PMID 35301059)
- [Cadmium Chloride results in increased abundance of Cadmium] which results in decreased expression of UPF3B mRNA (PMID 35301059)
- [Cadmium Chloride results in increased abundance of Cadmium] which results in increased expression of UQCC2 mRNA (PMID 35301059)
- [Cadmium Chloride results in increased abundance of Cadmium] which results in increased expression of UQCR10 mRNA (PMID 35301059)
- [Cadmium Chloride results in increased abundance of Cadmium] which results in increased expression of UQCR11 mRNA (PMID 35301059)
- [Cadmium Chloride results in increased abundance of Cadmium] which results in increased expression of UQCRC1 mRNA (PMID 35301059)
- [Cadmium Chloride results in increased abundance of Cadmium] which results in increased expression of UQCRFS1 mRNA (PMID 35301059)
- [Cadmium Chloride results in increased abundance of Cadmium] which results in increased expression of UQCRFS1 protein (PMID 35413622)
- [Cadmium Chloride results in increased abundance of Cadmium] which results in increased expression of UQCRH mRNA (PMID 35301059)
- [Cadmium Chloride results in increased abundance of Cadmium] which results in increased expression of UQCRHL mRNA (PMID 35301059)
- [Cadmium Chloride results in increased abundance of Cadmium] which results in increased expression of UQCRQ mRNA (PMID 35301059)
